Organism: Homo sapiens

Receptors in cell-cell communication lists:
1. DDR1 (Epithelial discoidin domain-containing receptor 1): listed by Baccin 2019 (via LIANA), CellTalkDB, EMBRACE (via LIANA), LIANA consensus, LRdb, NicheNet v2, OmniPath ligrecextra, Ramilowski 2015, connectomeDB2020, iTALK; secreted ligand; literature supported; PMID 9659900
2. ITGA2 (Integrin alpha-2): listed by CellTalkDB, ConnectomeDB2025, EMBRACE (via LIANA), LRdb, NicheNet v2, OmniPath ligrecextra, Ramilowski 2015, iTALK; inferred from the human pair; putative; stimulation; PMID 32196115, 36233024
3. ITGB1 (Integrin beta-1): listed by CellTalkDB, ConnectomeDB2025, EMBRACE (via LIANA), LRdb, NicheNet v2, OmniPath ligrecextra, Ramilowski 2015, iTALK; inferred from the human pair; putative; stimulation; PMID 32196115, 36233024
4. ITGA1+ITGB1: listed by CellPhoneDB (via LIANA), ICELLNET (via LIANA), LIANA consensus
5. ITGA10+ITGB1: listed by CellPhoneDB (via LIANA), ICELLNET (via LIANA), LIANA consensus
6. ITGA11+ITGB1: listed by CellPhoneDB (via LIANA), ICELLNET (via LIANA), LIANA consensus
7. ITGA2+ITGB1: listed by CellPhoneDB (via LIANA), ICELLNET (via LIANA), LIANA consensus
8. ITGB1+ITGA1: listed by CellPhoneDB v5, ICELLNET v2; Adhesion by Collagen/Integrin; adhesion-adhesion; ECM interaction: COL; PMID 15147720, 26857815, 16988024, 21421911
9. ITGB1+ITGA10: listed by CellPhoneDB v5, ICELLNET v2; Adhesion by Collagen/Integrin; adhesion-adhesion; ECM interaction: COL; PMID 15147720, 26857815, 16988024, 21421911
10. ITGB1+ITGA11: listed by CellPhoneDB v5, ICELLNET v2; Adhesion by Collagen/Integrin; adhesion-adhesion; ECM interaction: COL; PMID 15147720, 26857815, 16988024, 21421911
11. ITGB1+ITGA2: listed by CellPhoneDB v5, ICELLNET v2; Adhesion by Collagen/Integrin; adhesion-adhesion; ECM interaction: COL; PMID 15147720, 26857815, 16988024, 21421911
12. DDR2 (Discoidin domain-containing receptor 2): listed by ConnectomeDB2025; inferred from the human pair; PMID 36233024
13. ITGA1 (Integrin alpha-1): listed by NicheNet v2
14. ITGA10 (Integrin alpha-10): listed by NicheNet v2
15. ITGA11 (Integrin alpha-11): listed by NicheNet v2

Ligand: COL11A1
Protein name: Collagen alpha-1(XI) chain